Caption: The interaction between gut immune response, microbiota and pathogens in mosquito females. (A) The strong increase of gut-associated microbial load after blood meal induces the activation of the IMD pathway in midgut epithelial cells and the release of antimicrobial peptides (AMPs). The contact between bacterial cells or bacterial-associated molecules (such as peptidoglycans) and epithelium is partially prevented by the peritrophic matrix (PM) which forms soon after a blood meal. Other mosquito-secreted molecules can be exploited by the bacteria as protection from AMPs, such as C-type lectins. When the PM integrity is impaired (B) by the action, for example, of the Plasmodium ookinetes, the IMD pathway is activated and hemocytes are recruited to the infection site at the base of the epithelium thanks to the release of prostaglandin E2 by midgut cells. Apart from activating vector immune response some bacterial species are able to directly limit (C) or to favor (D) pathogen and virus infection in mosquitoes.
Paper: Mosquito Trilogy: Microbiota, Immunity and Pathogens, and Their Implications for the Control of Disease Transmission. Paolo Gabrieli, et al. Front Microbiol. 2021;12:630438. PMC8056039, F1
Pathway figure: Mosquito Trilogy: Microbiota, Immunity and Pathogens, and Their Implications for the Control of Disease Transmission
